PDGFR-beta signaling pathway (part 2 of 5)
Source: NCI Pathway Interaction Database, through Pathway Commons. Organism: Homo sapiens.
Pathway Commons derived these pairs by rule from the database's reactions. Any PMIDs belong to those reactions, and may not test the pair.

Binary relations derived from the pathway's reactions:
KRAS changes the state of ABI1 [PMID 1652056, 7982920, 8052307, 9029085, 9307042, 9593664 and 38 more]; ABI2, WASF1 [PMID 1652056, 7982920, 8052307, 9029085, 9307042, 9593664 and 25 more]; ADAP1 [PMID 1652056, 7982920, 8052307, 9029085, 9307042, 9593664 and 24 more]; AKT1 [PMID 1652056, 7637810, 7982920, 8052307, 8524413, 8617294 and 63 more]; AKT2, AKT3 [PMID 1652056, 7982920, 8052307, 9029085, 9307042, 9512493 and 24 more]; APC, ARHGEF4 [PMID 1652056, 7982920, 8052307, 9029085, 9307042, 9593664 and 24 more]; ARAP3 [PMID 1652056, 7982920, 8052307, 9029085, 9307042, 9593664 and 24 more]; ARF6 [PMID 1652056, 7982920, 8052307, 9029085, 9307042, 9593664 and 27 more]; BRAF [PMID 1386920, 7758431, 8073291, 8601312, 9560161, 11278445 and 39 more]; BRK1, CYFIP2, NCKAP1 [PMID 1652056, 7982920, 8052307, 9029085, 9307042, 9593664 and 35 more]; BTK, ITK [PMID 1652056, 7982920, 8052307, 9029085, 9307042, 9326591 and 24 more]; CYTH1 [PMID 1652056, 7982920, 8052307, 9029085, 9072969, 9307042 and 25 more]; CYTH2 [PMID 1652056, 7982920, 8052307, 9029085, 9072969, 9307042 and 27 more]; CYTH3 [PMID 1652056, 7982920, 8052307, 9029085, 9072969, 9307042 and 28 more]; DOK1 [PMID 1652056, 7982920, 8052307, 9029085, 9307042, 9593664 and 25 more]; EPS8, SOS1 [PMID 1652056, 7982920, 8052307, 9029085, 9307042, 9593664 and 29 more]; GAB1 [PMID 1652056, 7982920, 8052307, 9029085, 9307042, 9593664 and 28 more]; GSN [PMID 1652056, 7982920, 8052307, 8744948, 9029085, 9307042 and 24 more]; HRAS [PMID 1549362, 1652056, 2116237, 2121370, 2833817, 7637787 and 55 more]; MTOR [PMID 1652056, 7982920, 8052307, 9029085, 9307042, 9593664 and 28 more]; PDPK1 [PMID 1652056, 7982920, 8052307, 9029085, 9307042, 9593664 and 25 more]; PIK3CA [PMID 1652056, 7982920, 8052307, 9029085, 9307042, 9593664 and 23 more]; RAC1 [PMID 1652056, 7627555, 7982920, 8052307, 9029085, 9307042 and 67 more]; RAF1 [PMID 1386920, 1639773, 1708096, 1990291, 1996324, 7758431 and 45 more]; SFN, YWHAB, YWHAE, YWHAG, YWHAH, YWHAQ, YWHAZ [PMID 7760835, 8601312, 10205168, 12932319, 15710605, 19541618 and 2 more]; SGK1 [PMID 1652056, 7982920, 8052307, 9029085, 9307042, 9593664 and 25 more]; VAV2 [PMID 1652056, 7982920, 8052307, 9029085, 9307042, 9438848 and 25 more]; WASF2 [PMID 1652056, 7982920, 8052307, 9029085, 9307042, 9593664 and 34 more].
KSR1 changes the state of BRAF [PMID 8073291, 8601312, 12068308, 12932319, 15035987, 15710605 and 18 more]; MAPK1, MAPK3 [PMID 1330321, 3287375, 7898932, 7992057, 8223433, 8226933 and 98 more]; RAF1 [PMID 1990291, 7477354, 7760835, 8180183, 8332195, 8503013 and 31 more]; SFN, YWHAE, YWHAG, YWHAH, YWHAQ, YWHAZ [PMID 7760835, 8601312, 10205168, 12932319, 15710605, 19541618 and 2 more]; YWHAB [PMID 7760835, 8601312, 10205168, 12068308, 12932319, 15035987 and 20 more].
LAT changes the state of ABI1 [PMID 1652056, 7982920, 8052307, 9029085, 9307042, 9593664 and 38 more]; ABI2, WASF1 [PMID 1652056, 7982920, 8052307, 9029085, 9307042, 9593664 and 25 more]; ADAP1 [PMID 1652056, 7982920, 8052307, 9029085, 9307042, 9593664 and 24 more]; AKT1 [PMID 1652056, 7637810, 7982920, 8052307, 8524413, 8617294 and 63 more]; AKT2, AKT3 [PMID 1652056, 7982920, 8052307, 9029085, 9307042, 9512493 and 24 more]; APC, ARHGEF4 [PMID 1652056, 7982920, 8052307, 9029085, 9307042, 9593664 and 24 more]; ARAP3 [PMID 1652056, 7982920, 8052307, 9029085, 9307042, 9593664 and 24 more]; ARF6 [PMID 1652056, 7982920, 8052307, 9029085, 9307042, 9593664 and 27 more]; ARFGAP1 [PMID 1708307, 8125934, 8316840, 8903320, 9115251, 9388229 and 15 more]; BRK1, CYFIP2, NCKAP1 [PMID 1652056, 7982920, 8052307, 9029085, 9307042, 9593664 and 35 more]; BTK, ITK [PMID 1652056, 7518558, 7982920, 8052307, 8629002, 8630736 and 29 more]; CALM1, CALM2, CALM3 [PMID 1708307, 8125934, 8316840, 8903320, 9115251, 9398617 and 17 more]; CHN2 [PMID 1708307, 8125934, 8316840, 8903320, 9115251, 9398617 and 15 more]; CYTH1 [PMID 1652056, 7982920, 8052307, 9029085, 9072969, 9307042 and 25 more]; CYTH2 [PMID 1652056, 7982920, 8052307, 9029085, 9072969, 9307042 and 27 more]; CYTH3 [PMID 1652056, 7982920, 8052307, 9029085, 9072969, 9307042 and 28 more]; DOK1 [PMID 1652056, 7982920, 8052307, 9029085, 9307042, 9593664 and 25 more]; EPS8, SOS1 [PMID 1652056, 7982920, 8052307, 9029085, 9307042, 9593664 and 29 more]; GAB1 [PMID 1652056, 7982920, 8052307, 9029085, 9307042, 9593664 and 28 more]; GSN [PMID 1652056, 7982920, 8052307, 8744948, 9029085, 9307042 and 24 more]; HRAS [PMID 1371879, 1377053, 1379346, 1549362, 1569084, 1652056 and 202 more]; KRAS [PMID 1371879, 1377053, 1569084, 1708307, 1721591, 1898771 and 118 more]; MTOR [PMID 1652056, 7982920, 8052307, 9029085, 9307042, 9593664 and 27 more]; NFATC2 [PMID 1708307, 8125934, 8316840, 8903320, 9115251, 9398617 and 15 more]; NRAS [PMID 1371879, 1377053, 1379346, 1569084, 1708307, 1721591 and 126 more]; PDPK1 [PMID 1652056, 7982920, 8052307, 9029085, 9307042, 9593664 and 25 more]; PIK3CA [PMID 1652056, 7982920, 8052307, 9029085, 9307042, 9593664 and 23 more]; PRKCA [PMID 1708307, 7612269, 8034732, 8125934, 8316840, 8319594 and 29 more]; PRKCB [PMID 1708307, 7612269, 8034732, 8125934, 8316840, 8319594 and 23 more]; PRKCD [PMID 1708307, 7499357, 7612269, 7935392, 8034732, 8125934 and 37 more].
Each of LAT, LCP2 changes the state of PRKCE [PMID 1708307, 7612269, 7737351, 8034732, 8125934, 8316840 and 28 more]; PRKCG [PMID 1708307, 8125934, 8316840, 8319594, 8903320, 9115251 and 17 more]; PRKCH [PMID 1708307, 8125934, 8316840, 8319594, 8903320, 9115251 and 15 more]; PRKCQ [PMID 1708307, 3919143, 7612269, 8034732, 8125934, 8316840 and 30 more]; PRRT2 [PMID 1708307, 8125934, 8316840, 8903320, 9115251, 9398617 and 16 more]; RAC1 [PMID 1652056, 7627555, 7982920, 8052307, 8990121, 9029085 and 84 more]; RASGRP1 [PMID 1708307, 7612269, 8034732, 8125934, 8316840, 8903320 and 24 more]; RASGRP2 [PMID 1708307, 7612269, 8034732, 8125934, 8316840, 8903320 and 24 more]; RRAS [PMID 1708307, 8125934, 8316840, 8903320, 9115251, 9228027 and 23 more]; SGK1 [PMID 1652056, 7982920, 8052307, 9029085, 9307042, 9593664 and 25 more]; TRPC3 [PMID 1708307, 7612269, 8034732, 8125934, 8316840, 8903320 and 22 more]; VAV2 [PMID 1652056, 7982920, 8052307, 9029085, 9307042, 9438848 and 25 more]; WASF2 [PMID 1652056, 7982920, 8052307, 9029085, 9307042, 9593664 and 34 more].
LCK changes the state of ABI1 [PMID 1374684, 1381348, 1652056, 2466336, 2833705, 7543144 and 163 more]; ABI2, WASF1 [PMID 1374684, 1381348, 1652056, 2466336, 2833705, 7543144 and 151 more]; ADAP1 [PMID 1652056, 7982920, 8052307, 9029085, 9307042, 9593664 and 24 more]; AKT1 [PMID 1374684, 1381348, 1652056, 2466336, 2833705, 7543144 and 186 more]; AKT2 [PMID 1374684, 1381348, 1652056, 2466336, 2833705, 7543144 and 152 more]; AKT3 [PMID 1374684, 1381348, 1652056, 2466336, 2833705, 7543144 and 147 more]; APC, ARHGEF4 [PMID 1652056, 7982920, 8052307, 9029085, 9307042, 9593664 and 24 more]; ARAP3 [PMID 1652056, 7982920, 8052307, 9029085, 9307042, 9593664 and 24 more]; ARF6 [PMID 1652056, 7982920, 8052307, 9029085, 9307042, 9593664 and 27 more]; ARFGAP1 [PMID 1708307, 8125934, 8316840, 8903320, 9115251, 9388229 and 14 more]; BRK1, CYFIP2, NCKAP1, WASF2 [PMID 1374684, 1381348, 1652056, 2466336, 2833705, 7543144 and 159 more]; BTK [PMID 1374684, 1381348, 1652056, 1708307, 2466336, 2833705 and 166 more]; CALM1, CALM2, CALM3 [PMID 1708307, 1883394, 8125934, 8316840, 8903320, 9115251 and 31 more]; CHN2 [PMID 1708307, 8125934, 8316840, 8903320, 9115251, 9398617 and 17 more]; CYTH1 [PMID 1652056, 7982920, 8052307, 9029085, 9072969, 9307042 and 25 more]; CYTH2 [PMID 1652056, 7982920, 8052307, 9029085, 9072969, 9307042 and 27 more]; CYTH3 [PMID 1652056, 7982920, 8052307, 9029085, 9072969, 9307042 and 28 more]; DOK1 [PMID 1652056, 7982920, 8052307, 9029085, 9307042, 9593664 and 26 more]; EPS8 [PMID 1652056, 7982920, 8052307, 9029085, 9307042, 9593664 and 29 more]; GAB1 [PMID 1374684, 1381348, 1652056, 2466336, 2833705, 7543144 and 147 more]; GSN [PMID 1652056, 7982920, 8052307, 8744948, 9029085, 9307042 and 24 more]; HRAS [PMID 1379346, 1460037, 1532814, 1549362, 1652056, 1708307 and 110 more]; ITK [PMID 1374684, 1381348, 1652056, 2466336, 2833705, 7524075 and 162 more]; KRAS [PMID 1460037, 1532814, 1708307, 8125934, 8316840, 8903320 and 21 more]; MAPK1 [PMID 1330321, 1883394, 7499846, 7898932, 7992057, 8125934 and 85 more]; MAPK3 [PMID 1330321, 1883394, 7898932, 7992057, 8125934, 8223433 and 84 more]; MTOR [PMID 1652056, 7982920, 8052307, 9029085, 9307042, 9593664 and 27 more]; NFATC2 [PMID 1708307, 1883394, 8125934, 8316840, 8903320, 9115251 and 32 more]; NRAS [PMID 1379346, 1460037, 1532814, 1708307, 8125934, 8316840 and 29 more]; PDPK1 [PMID 1374684, 1381348, 1652056, 2466336, 2833705, 7543144 and 146 more].
LCK changes the state of PIK3CA [PMID 1652056, 7544353, 7629060, 7982920, 8034624, 8034711 and 38 more]; PRKCA [PMID 1708307, 1883394, 8125934, 8316840, 8319594, 8486706 and 37 more]; PRKCB [PMID 1708307, 1883394, 7737351, 8125934, 8316840, 8319594 and 34 more]; PRKCD [PMID 1708307, 1883394, 7935392, 8125934, 8316840, 8319594 and 38 more]; PRKCE [PMID 1708307, 7737351, 8125934, 8316840, 8319594, 8486706 and 20 more]; PRKCG [PMID 1708307, 1883394, 8125934, 8316840, 8319594, 8903320 and 31 more]; PRKCH [PMID 1708307, 8125934, 8316840, 8319594, 8903320, 9115251 and 14 more]; PRKCQ [PMID 1708307, 3919143, 8125934, 8316840, 8319594, 8903320 and 24 more]; PRRT2 [PMID 1708307, 1883394, 8125934, 8316840, 8903320, 9115251 and 30 more]; RAC1 [PMID 1374684, 1381348, 1652056, 2466336, 2833705, 7543144 and 207 more]; RASGRP1 [PMID 1708307, 8125934, 8316840, 8903320, 9115251, 9398617 and 15 more]; RASGRP2 [PMID 1708307, 1883394, 8125934, 8316840, 8903320, 9115251 and 30 more]; RHOA [PMID 1374684, 1381348, 2466336, 2833705, 7543144, 7624799 and 141 more]; RRAS [PMID 1708307, 7997267, 8125934, 8316840, 8903320, 9032297 and 26 more]; SGK1 [PMID 1652056, 7982920, 8052307, 9029085, 9307042, 9593664 and 25 more]; SOS1 [PMID 1374684, 1381348, 1652056, 1708307, 2466336, 2833705 and 177 more]; SPHK1 [PMID 1883394, 8125934, 9846481, 10463951, 10677043, 11287959 and 11 more]; STAT3 [PMID 7528668, 7544001, 7568001, 7719937, 7719938, 9153303 and 23 more]; TRPC3 [PMID 1708307, 8125934, 8316840, 8903320, 9115251, 9398617 and 14 more]; VAV2 [PMID 1374684, 1381348, 1652056, 1708307, 2466336, 2833705 and 163 more].
LCP2 changes the state of ABI1 [PMID 1652056, 7982920, 8052307, 9029085, 9307042, 9593664 and 38 more]; ABI2, WASF1 [PMID 1652056, 7982920, 8052307, 9029085, 9307042, 9593664 and 25 more]; ADAP1 [PMID 1652056, 7982920, 8052307, 9029085, 9307042, 9593664 and 24 more]; AKT1 [PMID 1652056, 7637810, 7982920, 8052307, 8524413, 8617294 and 63 more]; AKT2, AKT3 [PMID 1652056, 7982920, 8052307, 9029085, 9307042, 9512493 and 24 more]; APC, ARHGEF4 [PMID 1652056, 7982920, 8052307, 9029085, 9307042, 9593664 and 24 more]; ARAP3 [PMID 1652056, 7982920, 8052307, 9029085, 9307042, 9593664 and 24 more]; ARF6 [PMID 1652056, 7982920, 8052307, 9029085, 9307042, 9593664 and 27 more]; ARFGAP1 [PMID 1708307, 8125934, 8316840, 8903320, 9115251, 9388229 and 15 more]; BRK1, CYFIP2, NCKAP1 [PMID 1652056, 7982920, 8052307, 9029085, 9307042, 9593664 and 35 more]; BTK, ITK [PMID 1652056, 7518558, 7982920, 8052307, 8629002, 8630736 and 29 more]; CALM1, CALM2, CALM3 [PMID 1708307, 8125934, 8316840, 8903320, 9115251, 9398617 and 17 more]; CHN2 [PMID 1708307, 8125934, 8316840, 8903320, 9115251, 9398617 and 15 more]; CYTH1 [PMID 1652056, 7982920, 8052307, 9029085, 9072969, 9307042 and 25 more]; CYTH2 [PMID 1652056, 7982920, 8052307, 9029085, 9072969, 9307042 and 27 more]; CYTH3 [PMID 1652056, 7982920, 8052307, 9029085, 9072969, 9307042 and 28 more]; DOK1 [PMID 1652056, 7982920, 8052307, 9029085, 9307042, 9593664 and 25 more]; EPS8, SOS1 [PMID 1652056, 7982920, 8052307, 9029085, 9307042, 9593664 and 29 more]; GAB1 [PMID 1652056, 7982920, 8052307, 9029085, 9307042, 9593664 and 28 more]; GSN [PMID 1652056, 7982920, 8052307, 8744948, 9029085, 9307042 and 24 more]; HRAS [PMID 1379346, 1549362, 1652056, 1708307, 2116237, 2121370 and 106 more]; KRAS [PMID 1708307, 8125934, 8316840, 8903320, 9115251, 9398617 and 17 more]; MTOR [PMID 1652056, 7982920, 8052307, 9029085, 9307042, 9593664 and 27 more]; NFATC2 [PMID 1708307, 8125934, 8316840, 8903320, 9115251, 9398617 and 15 more]; NRAS [PMID 1379346, 1708307, 8125934, 8316840, 8903320, 9115251 and 25 more]; PDPK1 [PMID 1652056, 7982920, 8052307, 9029085, 9307042, 9593664 and 25 more]; PIK3CA [PMID 1652056, 7982920, 8052307, 9029085, 9307042, 9593664 and 23 more]; PRKCA [PMID 1708307, 7612269, 8034732, 8125934, 8316840, 8319594 and 29 more]; PRKCB [PMID 1708307, 7612269, 8034732, 8125934, 8316840, 8319594 and 23 more]; PRKCD [PMID 1708307, 7499357, 7612269, 7935392, 8034732, 8125934 and 37 more].
LYN changes the state of ARFGAP1 [PMID 1319997, 1708307, 2558572, 3144974, 8125934, 8316840 and 21 more]; CALM1, CALM2, CALM3 [PMID 1319997, 1708307, 2558572, 3144974, 8125934, 8316840 and 23 more]; CHN2 [PMID 1319997, 1708307, 2558572, 3144974, 8125934, 8316840 and 21 more]; HRAS [PMID 1319997, 1371879, 1377053, 1379346, 1569084, 1708307 and 150 more]; KRAS [PMID 1319997, 1371879, 1377053, 1569084, 1708307, 1721591 and 130 more]; NFATC2 [PMID 1319997, 1708307, 2558572, 3144974, 8125934, 8316840 and 21 more]; NRAS [PMID 1319997, 1371879, 1377053, 1379346, 1569084, 1708307 and 134 more]; PRKCA [PMID 1319997, 1334462, 1708307, 2196173, 2558572, 3144974 and 38 more]; PRKCB [PMID 1319997, 1334462, 1708307, 2196173, 2558572, 3144974 and 32 more]; PRKCD [PMID 1319997, 1334462, 1708307, 2196173, 2558572, 3144974 and 47 more]; PRKCE [PMID 1319997, 1334462, 1708307, 2196173, 2558572, 3144974 and 37 more]; PRKCG [PMID 1319997, 1708307, 2558572, 3144974, 8125934, 8316840 and 23 more]; PRKCH [PMID 1319997, 1708307, 2558572, 3144974, 8125934, 8316840 and 21 more]; PRKCQ [PMID 1319997, 1334462, 1708307, 2196173, 2558572, 3144974 and 39 more]; PRRT2 [PMID 1319997, 1708307, 2558572, 3144974, 8125934, 8316840 and 22 more]; RASGRP1 [PMID 1319997, 1334462, 1708307, 2196173, 2558572, 3144974 and 33 more]; RASGRP2 [PMID 1319997, 1334462, 1708307, 2196173, 2558572, 3144974 and 33 more]; RRAS [PMID 1319997, 1708307, 2558572, 3144974, 8125934, 8316840 and 29 more]; STAT3 [PMID 7521688, 8977235, 9226159, 9344858, 9355737, 9484840 and 19 more]; TRPC3 [PMID 1319997, 1334462, 1708307, 2196173, 2558572, 3144974 and 31 more]; VAV2 [PMID 1374684, 1381348, 2466336, 2833705, 7518558, 7543144 and 135 more].
MAP2K1 changes the state of MAPK1 [PMID 1330321, 1381507, 3287375, 7559390, 7651428, 7898932 and 983 more]; MAPK3 [PMID 1330321, 1381507, 1835084, 3287375, 7535768, 7559390 and 1109 more].
MAP2K2 changes the state of MAPK1 [PMID 1330321, 1381507, 3287375, 7559390, 7651428, 7898932 and 154 more]; MAPK3 [PMID 1330321, 1381507, 1835084, 3287375, 7535768, 7559390 and 1099 more].
MAP2K4 changes the state of MAPK10 [PMID 8878481, 9162092, 9362518, 10318845, 10748139, 11062067 and 69 more]; MAPK8 [PMID 7600581, 7600582, 7652575, 7839144, 7992057, 8137421 and 302 more]; MAPK9 [PMID 7600581, 7600582, 7992057, 8878481, 9162092, 9305638 and 123 more].
MAP2K7 changes the state of MAPK8 [PMID 7839144, 8137421, 8878481, 9162092, 9312068, 9362518 and 250 more].
MAPK1 changes the state of BRAF [PMID 8621729, 11698404, 14654779, 15302935, 15664191, 16508002 and 24 more]; ELK1 [PMID 7588619, 7889942, 8007980, 8262053, 8386592, 8477450 and 45 more]; FOS [PMID 7588633, 7816602, 10617617, 11739397, 12134156, 12972619 and 13 more]; MAP2K1 [PMID 7565670, 7565795, 7731720, 7929275, 7935411, 8013650 and 57 more]; MAP2K2 [PMID 7565670, 7565795, 7731720, 7929275, 7935411, 8013650 and 37 more]; SFN, YWHAB, YWHAE, YWHAG, YWHAH, YWHAQ, YWHAZ [PMID 14654779, 15664191, 19541618, 19933846]; STAT3 [PMID 7543024, 9153303, 9305919, 9343414, 10521505, 10542198 and 187 more].
MAPK10 changes the state of JUN [PMID 7600582, 7992057, 9184210, 9305638, 9315636, 9407028 and 28 more].
MAPK3 changes the state of BRAF [PMID 8621729, 11698404, 14654779, 15302935, 15664191, 16508002 and 30 more]; ELK1 [PMID 7588619, 7889942, 8007980, 8262053, 8386592, 8477450 and 45 more]; FOS [PMID 7588633, 7816602, 10617617, 11739397, 12134156, 12972619 and 14 more]; MAP2K1 [PMID 7565670, 7565795, 7731720, 7929275, 7935411, 8013650 and 53 more]; MAP2K2 [PMID 7565670, 7565795, 7731720, 7929275, 7935411, 8013650 and 37 more]; SFN, YWHAB, YWHAE, YWHAG, YWHAH, YWHAQ, YWHAZ [PMID 14654779, 15664191, 19541618, 19933846]; STAT3 [PMID 7543024, 9153303, 9305919, 9343414, 10521505, 10542198 and 186 more].
MAPK8 changes the state of JUN [PMID 1496019, 1922387, 7600582, 7652575, 7737130, 7744008 and 198 more].
MAPK9 changes the state of JUN [PMID 1496019, 1922387, 7486667, 7600582, 7737130, 7744008 and 178 more].
NCK1 changes the state of ACTR2, ACTR3, ARPC1B, ARPC2, ARPC3, ARPC4, ARPC5 [PMID 15048123, 15657136, 17182853, 20332103]; RAC1 [PMID 7479768, 7721814, 7753201, 7980444, 8276860, 8297393 and 161 more].
NCK2 changes the state of ACTR2, ACTR3, ARPC1B, ARPC2, ARPC3, ARPC4, ARPC5 [PMID 15048123, 15657136, 17182853, 20332103]; RAC1 [PMID 7479768, 7721814, 7753201, 7980444, 8276860, 8297393 and 160 more].
Each of NHERF1, NHERF2 changes the state of ABI1 [PMID 1652056, 7982920, 8052307, 9029085, 9307042, 9593664 and 38 more]; ABI2, WASF1 [PMID 1652056, 7982920, 8052307, 9029085, 9307042, 9593664 and 25 more]; ADAP1 [PMID 1652056, 7982920, 8052307, 9029085, 9307042, 9593664 and 24 more]; AKT1 [PMID 1652056, 7637810, 7982920, 8052307, 8524413, 8617294 and 63 more]; AKT2, AKT3 [PMID 1652056, 7982920, 8052307, 9029085, 9307042, 9512493 and 24 more]; APC, ARHGEF4 [PMID 1652056, 7982920, 8052307, 9029085, 9307042, 9593664 and 24 more]; ARAP3 [PMID 1652056, 7982920, 8052307, 9029085, 9307042, 9593664 and 24 more]; ARF6 [PMID 1652056, 7982920, 8052307, 9029085, 9307042, 9593664 and 27 more]; BRK1, CYFIP2, NCKAP1 [PMID 1652056, 7982920, 8052307, 9029085, 9307042, 9593664 and 35 more]; BTK, ITK [PMID 1652056, 7982920, 8052307, 9029085, 9307042, 9326591 and 24 more]; CYTH1 [PMID 1652056, 7982920, 8052307, 9029085, 9072969, 9307042 and 25 more]; CYTH2 [PMID 1652056, 7982920, 8052307, 9029085, 9072969, 9307042 and 27 more]; CYTH3 [PMID 1652056, 7982920, 8052307, 9029085, 9072969, 9307042 and 28 more]; DOK1 [PMID 1652056, 7982920, 8052307, 9029085, 9307042, 9593664 and 25 more]; EPS8, SOS1 [PMID 1652056, 7982920, 8052307, 9029085, 9307042, 9593664 and 29 more]; GAB1 [PMID 1652056, 7982920, 8052307, 9029085, 9307042, 9593664 and 28 more]; GSN [PMID 1652056, 7982920, 8052307, 8744948, 9029085, 9307042 and 24 more]; HRAS [PMID 1549362, 1652056, 2116237, 2121370, 2833817, 7637787 and 55 more]; MTOR [PMID 1652056, 7982920, 8052307, 9029085, 9307042, 9593664 and 27 more]; PDPK1 [PMID 1652056, 7982920, 8052307, 9029085, 9307042, 9593664 and 25 more]; PIK3CA [PMID 1652056, 7982920, 8052307, 9029085, 9307042, 9593664 and 23 more]; RAC1 [PMID 1652056, 7627555, 7982920, 8052307, 9029085, 9307042 and 67 more]; SGK1 [PMID 1652056, 7982920, 8052307, 9029085, 9307042, 9593664 and 25 more]; VAV2 [PMID 1652056, 7982920, 8052307, 9029085, 9307042, 9438848 and 25 more]; WASF2 [PMID 1652056, 7982920, 8052307, 9029085, 9307042, 9593664 and 34 more].
NRAS changes the state of ABI1 [PMID 1652056, 7982920, 8052307, 9029085, 9307042, 9593664 and 38 more]; ABI2, WASF1 [PMID 1652056, 7982920, 8052307, 9029085, 9307042, 9593664 and 25 more]; ADAP1 [PMID 1652056, 7982920, 8052307, 9029085, 9307042, 9593664 and 24 more]; AKT1 [PMID 1652056, 7637810, 7982920, 8052307, 8524413, 8617294 and 63 more]; AKT2, AKT3 [PMID 1652056, 7982920, 8052307, 9029085, 9307042, 9512493 and 24 more]; APC, ARHGEF4 [PMID 1652056, 7982920, 8052307, 9029085, 9307042, 9593664 and 24 more]; ARAP3 [PMID 1652056, 7982920, 8052307, 9029085, 9307042, 9593664 and 24 more]; ARF6 [PMID 1652056, 7982920, 8052307, 9029085, 9307042, 9593664 and 27 more]; BRAF [PMID 1386920, 7758431, 8073291, 8601312, 9560161, 11278445 and 39 more]; BRK1, CYFIP2, NCKAP1 [PMID 1652056, 7982920, 8052307, 9029085, 9307042, 9593664 and 35 more]; BTK, ITK [PMID 1652056, 7982920, 8052307, 9029085, 9307042, 9326591 and 24 more]; CYTH1 [PMID 1652056, 7982920, 8052307, 9029085, 9072969, 9307042 and 25 more]; CYTH2 [PMID 1652056, 7982920, 8052307, 9029085, 9072969, 9307042 and 27 more]; CYTH3 [PMID 1652056, 7982920, 8052307, 9029085, 9072969, 9307042 and 28 more]; DOK1 [PMID 1652056, 7982920, 8052307, 9029085, 9307042, 9593664 and 25 more]; EPS8, SOS1 [PMID 1652056, 7982920, 8052307, 9029085, 9307042, 9593664 and 29 more]; GAB1 [PMID 1652056, 7982920, 8052307, 9029085, 9307042, 9593664 and 28 more]; GSN [PMID 1652056, 7982920, 8052307, 8744948, 9029085, 9307042 and 24 more]; HRAS [PMID 1549362, 1652056, 2116237, 2121370, 2833817, 7637787 and 55 more]; MTOR [PMID 1652056, 7982920, 8052307, 9029085, 9307042, 9593664 and 27 more]; PDPK1 [PMID 1652056, 7982920, 8052307, 9029085, 9307042, 9593664 and 25 more]; PIK3CA [PMID 1652056, 7982920, 8052307, 9029085, 9307042, 9593664 and 23 more]; RAC1 [PMID 1652056, 7627555, 7982920, 8052307, 9029085, 9307042 and 67 more]; RAF1 [PMID 1386920, 1639773, 1708096, 1990291, 1996324, 7758431 and 45 more]; SFN, YWHAB, YWHAE, YWHAG, YWHAH, YWHAQ, YWHAZ [PMID 7760835, 8601312, 10205168, 12932319, 15710605, 19541618 and 2 more]; SGK1 [PMID 1652056, 7982920, 8052307, 9029085, 9307042, 9593664 and 25 more]; VAV2 [PMID 1652056, 7982920, 8052307, 9029085, 9307042, 9438848 and 25 more]; WASF2 [PMID 1652056, 7982920, 8052307, 9029085, 9307042, 9593664 and 34 more].
PAG1 changes the state of CSK [PMID 14967142].
PAK1 changes the state of RAC1 [PMID 15225553]; RAF1 [PMID 9234708, 9823899, 9933647, 10712905, 10801448, 10998357 and 75 more].
PDGFB changes the state of ABI1 [PMID 1374684, 1381348, 1652056, 2466336, 2833705, 7543144 and 163 more]; ABI2, WASF1 [PMID 1374684, 1381348, 1652056, 2466336, 2833705, 7543144 and 151 more]; ACTR2, ACTR3, ARPC1B, ARPC2, ARPC3, ARPC4, ARPC5 [PMID 15048123, 15657136, 17182853, 20332103]; ADAP1 [PMID 1652056, 7982920, 8052307, 9029085, 9307042, 9593664 and 24 more]; AKT1 [PMID 1374684, 1381348, 1652056, 2466336, 2833705, 7543144 and 185 more]; AKT2 [PMID 1374684, 1381348, 1652056, 2466336, 2833705, 7543144 and 149 more]; AKT3 [PMID 1374684, 1381348, 1652056, 2466336, 2833705, 7543144 and 144 more]; APC, ARHGEF4 [PMID 1652056, 7982920, 8052307, 9029085, 9307042, 9593664 and 24 more]; ARAP3 [PMID 1652056, 7982920, 8052307, 9029085, 9307042, 9593664 and 24 more]; ARF6 [PMID 1652056, 7982920, 8052307, 9029085, 9307042, 9593664 and 27 more]; ARFGAP1 [PMID 1708307, 8125934, 8316840, 8903320, 9115251, 9388229 and 14 more]; BRK1, CYFIP2, NCKAP1, WASF2 [PMID 1374684, 1381348, 1652056, 2466336, 2833705, 7543144 and 159 more]; BTK [PMID 1374684, 1381348, 1652056, 2466336, 2833705, 7543144 and 159 more]; CALM1 [PMID 1708307, 8125934, 8316840, 8903320, 9115251, 9398617 and 19 more]; CALM2, CALM3 [PMID 1708307, 8125934, 8316840, 8903320, 9115251, 9398617 and 16 more]; CHN2 [PMID 1708307, 8125934, 8316840, 8903320, 9115251, 9398617 and 14 more]; CRK [PMID 18422604]; CYTH1 [PMID 1652056, 7982920, 8052307, 9029085, 9072969, 9307042 and 25 more]; CYTH2 [PMID 1652056, 7982920, 8052307, 9029085, 9072969, 9307042 and 27 more]; CYTH3 [PMID 1652056, 7982920, 8052307, 9029085, 9072969, 9307042 and 28 more]; DOK1 [PMID 1652056, 7982920, 8052307, 9029085, 9307042, 9593664 and 26 more]; EPS8 [PMID 1652056, 7982920, 8052307, 9029085, 9307042, 9593664 and 29 more]; FYN, LCK [PMID 1374684, 1381348, 1696179, 2415973, 2466336, 2833705 and 130 more]; GAB1 [PMID 1374684, 1381348, 1652056, 2466336, 2833705, 7543144 and 147 more]; GSN [PMID 1652056, 7982920, 8052307, 8744948, 9029085, 9307042 and 24 more]; HRAS [PMID 1371879, 1377053, 1379346, 1549362, 1569084, 1652056 and 212 more]; ITK [PMID 1374684, 1381348, 1652056, 2466336, 2833705, 7543144 and 147 more]; KRAS [PMID 1371879, 1377053, 1569084, 1708307, 1721591, 1898771 and 128 more]; MTOR [PMID 1652056, 7982920, 8052307, 9029085, 9307042, 9593664 and 27 more]; NFATC2 [PMID 1708307, 8125934, 8316840, 8903320, 9115251, 9398617 and 14 more].
PDGFB changes the state of NRAS [PMID 1371879, 1377053, 1379346, 1569084, 1708307, 1721591 and 136 more]; PAK1 [PMID 15225553]; PDPK1 [PMID 1374684, 1381348, 1652056, 2466336, 2833705, 7543144 and 146 more]; PIK3CA [PMID 1652056, 7637810, 7982920, 8052307, 8086421, 8090789 and 32 more]; PIK3CB, PIK3CG, PIK3R6 [PMID 7637810, 8086421, 8090789, 8382774, 9637919, 9722546 and 5 more]; PIK3R1 [PMID 7637810, 8086421, 8090789, 8382774, 9637919, 9722546 and 6 more]; PRKCA [PMID 1708307, 8125934, 8316840, 8319594, 8486706, 8903320 and 22 more]; PRKCB, PRKCG [PMID 1708307, 8125934, 8316840, 8319594, 8903320, 9115251 and 16 more]; PRKCD [PMID 1708307, 7935392, 8125934, 8316840, 8319594, 8903320 and 20 more]; PRKCE [PMID 1708307, 7737351, 8125934, 8316840, 8319594, 8486706 and 20 more]; PRKCH [PMID 1708307, 8125934, 8316840, 8319594, 8903320, 9115251 and 14 more]; PRKCQ [PMID 1708307, 3919143, 8125934, 8316840, 8319594, 8903320 and 20 more]; PRRT2 [PMID 1708307, 8125934, 8316840, 8903320, 9115251, 9398617 and 15 more]; RAB5A [PMID 11099046, 11703925, 15152255, 16423831]; RAC1 [PMID 1374684, 1381348, 1652056, 2466336, 2833705, 7543144 and 254 more]; RASGRP1 [PMID 1708307, 8125934, 8316840, 8903320, 9115251, 9398617 and 15 more]; RASGRP2 [PMID 1708307, 8125934, 8316840, 8903320, 9115251, 9398617 and 15 more]; RRAS [PMID 1708307, 8125934, 8316840, 8903320, 9115251, 9228027 and 22 more]; SGK1 [PMID 1652056, 7982920, 8052307, 9029085, 9307042, 9593664 and 25 more]; SOS1 [PMID 1374684, 1381348, 1652056, 2466336, 2833705, 7543144 and 167 more]; SPHK1 [PMID 10463951]; SRC [PMID 1696179, 2415973, 7477410, 7730365, 8647855, 9425276 and 9 more]; TRPC3 [PMID 1708307, 8125934, 8316840, 8903320, 9115251, 9398617 and 14 more]; VAV2 [PMID 1374684, 1381348, 1652056, 2466336, 2833705, 7543144 and 155 more].
PDGFRB changes the state of ABI1 [PMID 1374684, 1381348, 1652056, 2466336, 2833705, 7543144 and 163 more]; ABI2, WASF1 [PMID 1374684, 1381348, 1652056, 2466336, 2833705, 7543144 and 151 more]; ACTR2, ACTR3, ARPC1B, ARPC2, ARPC3, ARPC4, ARPC5 [PMID 15048123, 15657136, 17182853, 20332103]; ADAP1 [PMID 1652056, 7982920, 8052307, 9029085, 9307042, 9593664 and 24 more]; AKT1 [PMID 1374684, 1381348, 1652056, 2466336, 2833705, 7543144 and 188 more]; AKT2 [PMID 1374684, 1381348, 1652056, 2466336, 2833705, 7543144 and 152 more]; AKT3 [PMID 1374684, 1381348, 1652056, 2466336, 2833705, 7543144 and 147 more]; APC, ARHGEF4 [PMID 1652056, 7982920, 8052307, 9029085, 9307042, 9593664 and 24 more]; ARAP3 [PMID 1652056, 7982920, 8052307, 9029085, 9307042, 9593664 and 24 more]; ARF6 [PMID 1652056, 7982920, 8052307, 9029085, 9307042, 9593664 and 27 more]; ARFGAP1 [PMID 1708307, 8125934, 8316840, 8903320, 9115251, 9388229 and 14 more]; BRK1, CYFIP2, NCKAP1, WASF2 [PMID 1374684, 1381348, 1652056, 2466336, 2833705, 7543144 and 159 more]; BTK [PMID 1374684, 1381348, 1652056, 2466336, 2833705, 7543144 and 159 more]; CALM1, CALM2, CALM3 [PMID 1708307, 8125934, 8316840, 8903320, 9115251, 9398617 and 16 more]; CHN2 [PMID 1708307, 8125934, 8316840, 8903320, 9115251, 9398617 and 14 more]; CRK [PMID 18422604]; CYTH1 [PMID 1652056, 7982920, 8052307, 9029085, 9072969, 9307042 and 25 more]; CYTH2 [PMID 1652056, 7982920, 8052307, 9029085, 9072969, 9307042 and 27 more]; CYTH3 [PMID 1652056, 7982920, 8052307, 9029085, 9072969, 9307042 and 28 more]; DOK1 [PMID 1652056, 7982920, 8052307, 9029085, 9307042, 9593664 and 26 more]; EPS8 [PMID 1652056, 7982920, 8052307, 9029085, 9307042, 9593664 and 29 more]; FYN [PMID 1374684, 1381348, 1696179, 2415973, 2466336, 2833705 and 132 more]; GAB1 [PMID 1374684, 1381348, 1652056, 2466336, 2833705, 7543144 and 147 more]; GSN [PMID 1652056, 7982920, 8052307, 8744948, 9029085, 9307042 and 24 more]; HRAS [PMID 1371879, 1377053, 1379346, 1549362, 1569084, 1652056 and 214 more]; ITK [PMID 1374684, 1381348, 1652056, 2466336, 2833705, 7543144 and 147 more]; KRAS [PMID 1371879, 1377053, 1569084, 1708307, 1721591, 1898771 and 128 more]; LCK [PMID 1374684, 1381348, 1696179, 2415973, 2466336, 2833705 and 130 more]; MTOR [PMID 1652056, 7982920, 8052307, 9029085, 9307042, 9593664 and 27 more]; NFATC2 [PMID 1708307, 8125934, 8316840, 8903320, 9115251, 9398617 and 14 more].